HRI
Oryctolagus cuniculus, iPTMnet

Note: the organism is that of the substrates

Substrates (phosphorylation sites) (1):
- EIF2S1 (eukaryotic translation initiation factor 2 subunit alpha): S48 (UniProt); PMID 3745199
